Transferred to 3.4.13.18
EC 3.4.13.2
Class: Hydrolases > Acting on peptide bonds (peptidases) > Dipeptidases

## Comment
- Transferred entry: glycyl-leucine dipeptidase. Now EC 3.4.13.18, cytosol nonspecific dipeptidase

## History
- EC 3.4.13.2 created 1972, deleted 1978 [transferred to EC 3.4.13.11, deleted 1992]
